Organism: Homo sapiens

Steps, following the curated links (steps without a link are placed after those that make their inputs):

1. NPAS4 translocates to the nucleus
Based on one study in cell lines overexpressing the rat protein, whose amino acid sequence is 93% identical to the human protein, NPAS4 possesses an overlapping nuclear localization signal (NLS) and a nuclear export signal (NES) in its basic-helix-loop-helix (bHLH) domain, two putative NLSs and one NES in its PAS-2 domain, and two active NESs that overlap with a putative NLS in its C-terminus (Greb-Markiewicz et al. 2018). NPAS4 mainly localizes to the nucleus, but a small portion is also present in the cytoplasm and intracellular membranes (Shamloo et al. 2006, Sullivan et al. 2016). The predominant nuclear localization of NPAS4 is especially favored under high-glucose conditions (Greb-Markiewicz et al. 2018). All the studies cited in this section are conducted in vitro using cell lines, in which over-expressed, not endogenous, NPAS4 protein was analyzed.
NPAS4 [cytosol] → NPAS4 [nucleoplasm]
Activated by: D-glucose [cytoplasm]
PMID: 17156197, 29899116, 27472814
Followed by: step 34, step 2, step 3, step 32, step 4

2. NPAS4 binds ARNT2
NPAS4 is a basic-helix-loop-helix (bHLH) transcription factor that needs to dimerize with another bHLH protein in order to be able to bind to target DNA. ARNT2 (BMAL2) is a bHLH transcription factor that can form a transcriptionally active heterodimer with NPAS4 (Ooe et al. 2004, Bersten et al. 2014). In vivo, endogenous Arnt2 and Npas4 can be co-immunoprecipitated from the mouse brain (Ooe et al. 2009) and stimulated mouse cortical neurons (Sharma et al. 2019).
NPAS4 + ARNT2 → NPAS4:ARNT2
Compartment: nucleoplasm
Where:
  NPAS4:ARNT2 = complex of NPAS4, ARNT2
PMID: 19284974, 24465693, 14701734, 30846309
Followed by: step 16, step 14, step 12, step 30, step 26, step 7, step 20, step 5, step 22, step 10, step 24, step 28, step 18

3. NPAS4 binds ARNT
NPAS4 is a basic-helix-loop-helix (bHLH) transcription factor that needs to dimerize with another bHLH protein in order to be able to bind to target DNA. ARNT (ARNT1) is a bHLH transcription factor that can form a transcriptionally active heterodimer with NPAS4 (Ooe et al. 2004). In vivo, endogenous Arnt and Npas4 can be co-immunoprecipitated from the mouse brain (Ooe et al. 2009).
ARNT + NPAS4 → NPAS4:ARNT
Compartment: nucleoplasm
Where:
  NPAS4:ARNT = complex of ARNT, NPAS4
PMID: 19284974, 14701734
Followed by: step 16, step 14, step 12, step 30, step 26, step 7, step 20, step 5, step 22, step 10, step 24, step 28, step 18

4. NPAS4 binds ARNTL (BMAL1)
NPAS4 is a basic-helix-loop-helix (bHLH) transcription factor that needs to dimerize with another bHLH protein in order to be able to bind to target DNA. ARNTL (BMAL1) is a bHLH transcription factor that can form a transcriptionally active heterodimer with NPAS4 (Ooe et al. 2004). Based on co-immunoprecipitation of endogenous Npas4 and Arntl from mouse brain, Arntl may not be the preferred heterodimerization partner of Npas4, as Npas4 shows a higher affinity for Arnt and Arnt2 (Ooe et al. 2009).
MOP3 (BMAL1) + NPAS4 → NPAS4:ARNTL
Compartment: nucleoplasm
Where:
  NPAS4:ARNTL = complex of MOP3 (BMAL1), NPAS4
PMID: 19284974, 14701734
Followed by: step 16, step 14, step 12, step 30, step 26, step 7, step 20, step 5, step 22, step 10, step 24, step 28, step 18

5. NPAS4 binds CDK5R1 gene promoter
Based on mouse studies, NPAS4 binds the promoter of the CDK5R1 gene, encoding p35, a neuron-specific activator of CDK5 (Yun et al. 2013). It is uncertain whether NPAS4 heterodimerized with ARNT, ARNT2 or ARNTL binds to the CDK5R1 gene promoter. Therefore, all three complexes (NPAS4:ARNT, NPAS4:ARNT2 and NPAS4:ARNTL) are shown as candidates.
(NPAS4:ARNTL,NPAS4:ARNT,NPAS4:ARNT2) + CDK5R1 gene → (NPAS4:ARNTL,NPAS4:ARNT,NPAS4:ARNT2):CDK5R1 gene
Compartment: nucleoplasm
Where:
  (NPAS4:ARNTL,NPAS4:ARNT,NPAS4:ARNT2) = any of NPAS4:ARNT, NPAS4:ARNT2, NPAS4:ARNTL
  (NPAS4:ARNTL,NPAS4:ARNT,NPAS4:ARNT2):CDK5R1 gene = complex of (NPAS4:ARNTL,NPAS4:ARNT,NPAS4:ARNT2), CDK5R1 gene
PMID: 23172225
Followed by: step 6

6. CDK5R1 gene expression is stimulated by NPAS4
Based on mouse studies, NPAS4 directly stimulates expression of the CDK5R1 gene, encoding p35, a neuronal activator of CDK5 (Yun et al. 2013).
CDK5R1 gene [nucleoplasm] → MyrG-CDK5R1(2-307) [plasma membrane]
Activated by: (NPAS4:ARNTL,NPAS4:ARNT,NPAS4:ARNT2):CDK5R1 gene [nucleoplasm] (active unit: (NPAS4:ARNTL,NPAS4:ARNT,NPAS4:ARNT2))
Where:
  MyrG-CDK5R1(2-307): with N-myristoylglycine at 2
PMID: 23172225
Followed by: step 9

7. NPAS4 binds CDK5 gene promoter
Based on studies in mouse, NPAS4 binds the promoter of the CDK5 gene in differentiating neurons (Yun et al. 2013). The promoter region of the mouse Cdk5 gene that Npas4 binds to is conserved in the human CDK5 gene promoter. It is uncertain whether NPAS4 heterodimerized with ARNT, ARNT2 or ARNTL binds to the CDK5 gene promoter. Therefore, all three complexes (NPAS4:ARNT, NPAS4:ARNT2 and NPAS4:ARNTL) are shown as candidates.
(NPAS4:ARNTL,NPAS4:ARNT,NPAS4:ARNT2) + CDK5 gene → (NPAS4:ARNTL,NPAS4:ARNT,NPAS4:ARNT2):CDK5 gene
Compartment: nucleoplasm
Where:
  (NPAS4:ARNTL,NPAS4:ARNT,NPAS4:ARNT2):CDK5 gene = complex of NPAS4:ARNTL,(NPAS4:ARNT,NPAS4:ARNT2), CDK5 gene
  NPAS4:ARNTL,(NPAS4:ARNT,NPAS4:ARNT2) = any of NPAS4:ARNTL, NPAS4:ARNT, NPAS4:ARNT2
PMID: 23172225
Followed by: step 8

8. CDK5 gene expression is stimulated by NPAS4
Based on studies in mouse, NPAS4 directly stimulates expression of the CDK5 gene, encoding cyclin-dependent-like kinase 5 (Yun et al. 2013), a serine/threonine protein kinase which is essential for neuronal cell cycle exit and differentiation.
CDK5 gene [nucleoplasm] → CDK5 [cytosol]
Activated by: (NPAS4:ARNTL,NPAS4:ARNT,NPAS4:ARNT2):CDK5 gene [nucleoplasm] (active unit: (NPAS4:ARNTL,NPAS4:ARNT,NPAS4:ARNT2))
PMID: 23172225
Followed by: step 9

9. MyrG-CDK5R1 binds CDK5
CDK5R1 is a neuron-specific regulatory subunit of CDK5 that activates CDK5 kinase activity in a cyclin-type manner and CDK5R1 and CDK5 co-precipitate from rat PC12 cells and from bovine brain (Tsai et al, 1994; Lew et al, 1994; Harada et al, 2001). CDK5 activity is required for neurite outgrowth and disruption of CDK5 or CDK5R1 leads to defects in neuronal migration in mice (Nikolic et al, 1996; Xiong et al, 1997; Paglini et al, 1998).
CDK5 [cytosol] + MyrG-CDK5R1(2-307) [plasma membrane] → CDK5:p35 [plasma membrane]
Where:
  CDK5:p35 = complex of CDK5, MyrG-CDK5R1(2-307)
PMID: 8090221, 9343422, 9822744, 8846918

10. NPAS4 binds INS gene promoter
Based on a study conducted in a mouse pancreatic beta cell-derived cell line, MIN6, NPAS4 is induced by endoplasmic reticulum stress in pancreatic beta-cells and directly binds promoter sequences of the INS gene, encoding insulin (Sabatini et al. 2013).
INS gene + (NPAS4:ARNTL,NPAS4:ARNT,NPAS4:ARNT2) → (NPAS4:ARNTL,NPAS4:ARNT,NPAS4:ARNT2):INS gene
Compartment: nucleoplasm
Where:
  (NPAS4:ARNTL,NPAS4:ARNT,NPAS4:ARNT2):INS gene = complex of INS gene, (NPAS4:ARNTL,NPAS4:ARNT,NPAS4:ARNT2)
PMID: 23656887
Followed by: step 11

11. NPAS4 represses INS gene expression
Based on a study conducted in a mouse pancreatic beta cell-derived cell line, MIN6, as well as in mice with targeted Npas4 gene knockout in pancreatic beta cells, NPAS4 directly represses transcription of the INS gene, encoding insulin (Sabatini et al. 2013, Sabatini et al. 2018). NPAS4 is thought to improve beta-cell efficiency under stress conditions and is implicated as a transcriptional regulator of other genes involved in beta cell function, such as Rgs2 (Sabatini et al. 2013). Targeted Npas4 knockout in pancreatic beta cells leads to beta cell dedifferentiation and type 2 diabetes in mice. NPAS4 may also be involved in the function of nutrient sensing cells in the hypothalamus (Sabatini et al. 2018).
INS gene [nucleoplasm] → INS(25-110) [endoplasmic reticulum lumen]
Negative regulators: (NPAS4:ARNTL,NPAS4:ARNT,NPAS4:ARNT2):INS gene [nucleoplasm] (active unit: (NPAS4:ARNTL,NPAS4:ARNT,NPAS4:ARNT2))
PMID: 29298418, 23656887

12. NPAS4 binds SYT10 gene
Based on studies in rat primary neurons, NPAS4 binds the SYT10 gene locus (Woitecki et al. 2016), encoding Synaptotagmin-10, a Ca2+ sensor required for Ca2+-dependent exocytosis of secretory vesicles in neurons. Since binding of individual NPAS4 heterodimers has not been tested, NPAS4:ARNT, NPAS4:ARNT2 and NPAS4:ARNTL are annotated as set candidates for binding to the SYT10 gene locus.
SYT10 gene + (NPAS4:ARNTL,NPAS4:ARNT,NPAS4:ARNT2) → (NPAS4:ARNTL,NPAS4:ARNT,NPAS4:ARNT2):SYT10 gene
Compartment: nucleoplasm
Where:
  (NPAS4:ARNTL,NPAS4:ARNT,NPAS4:ARNT2):SYT10 gene = complex of SYT10 gene, (NPAS4:ARNTL,NPAS4:ARNT,NPAS4:ARNT2)
PMID: 26936998
Followed by: step 13

13. NPAS4 stimulates SYT10 gene expression
Based on studies in rat primary neurons, NPAS4 directly activates SYT10 gene transcription (Woitecki et al. 2016). The SYT10 gene encodes Synaptotagmin-10, a Ca2+ sensor required for Ca2+-dependent exocytosis of secretory vesicles in neurons. SYT10 was identified as one of the core activity-regulated inhibitors of death (AID) genes, that exhibit neuroprotective effect by preventing excitotoxicity-induced neuronal cell death (Woitecki et al. 2016).
SYT10 gene [nucleoplasm] → SYT10 [synaptic vesicle membrane]
Activated by: (NPAS4:ARNTL,NPAS4:ARNT,NPAS4:ARNT2):SYT10 gene [nucleoplasm] (active unit: (NPAS4:ARNTL,NPAS4:ARNT,NPAS4:ARNT2))
PMID: 26936998

14. NPAS4 binds MDM2 gene promoter
Based on studies in mouse olfactory bulb neurons, NPAS4 binds the MDM2 gene locus upon sensory stimulation (Yoshihara et al. 2014). Binding of NPAS4 heterodimerization partners, ARNT, ARNT2 and ARNTL, to the MDM2 gene has not been tested in mouse and NPAS4 heterodimers are therefore annotated as candidates.
MDM2 gene + (NPAS4:ARNTL,NPAS4:ARNT,NPAS4:ARNT2) → (NPAS4:ARNTL,NPAS4:ARNT,NPAS4:ARNT2):MDM2 gene
Compartment: nucleoplasm
Where:
  (NPAS4:ARNTL,NPAS4:ARNT,NPAS4:ARNT2):MDM2 gene = complex of MDM2 gene, (NPAS4:ARNTL,NPAS4:ARNT,NPAS4:ARNT2)
PMID: 25088421
Followed by: step 15

15. MDM2 gene expression is repressed by NPAS4
Based on studies in mouse olfactory bulb neurons, NPAS4 directly represses transcription of MDM2. NPAS4-mediated repression of MDM2 is needed to increase dendritic spine density through prevention of MDM2-mediated ubiquitination and degradation of microtubule-associated protein DCX (Yoshihara et al. 2014), involved in neuronal dispersion and lamination. In mouse hippocampus, NPAS4 was also shown to negatively regulate MDM2 expression, which interferes with MDM2-mediated ubiquitination and degradation of the postsynaptic density protein DLG4 (PSD-95) (Lv et al. 2021).
MDM2 gene [nucleoplasm] → MDM2 [cytosol]
Negative regulators: (NPAS4:ARNTL,NPAS4:ARNT,NPAS4:ARNT2):MDM2 gene [nucleoplasm] (active unit: (NPAS4:ARNTL,NPAS4:ARNT,NPAS4:ARNT2))
PMID: 25088421, 33411316

16. NPAS4:ARNT2 binds BDNF gene promoter
Based on in vitro studies, human NPAS4 in complex with human ARTN2 binds to promoters I and IV of the BDNF gene (Pruunsild et al. 2011). In mouse neurons, it was shown that endogenous Npas4 binds promoters I and IV of the endogenous mouse Bdnf gene (Lin et al. 2008, Bloodgood et al. 2013), as well as intron III (Bloodgood et al. 2013). The NPAS4:ARNT2 complex is shown as a set member, while NPAS4:ARNT and NPAS4:ARNTL are shown as set candidates in the context of binding to the BDNF gene promoter.
NPAS4:ARNT2,(NPAS4:ARNT,NPAS4:ARNTL) + BDNF gene → NPAS4:ARNT2,(NPAS4:ARNT,NPAS4:ARNTL):BDNF gene
Compartment: nucleoplasm
Where:
  NPAS4:ARNT2,(NPAS4:ARNT,NPAS4:ARNTL) = any of NPAS4:ARNT2, NPAS4:ARNT, NPAS4:ARNTL
  NPAS4:ARNT2,(NPAS4:ARNT,NPAS4:ARNTL):BDNF gene = complex of NPAS4:ARNT2,(NPAS4:ARNT,NPAS4:ARNTL), BDNF gene
PMID: 18815592, 21368041, 24201284
Followed by: step 17

17. BDNF gene expression is stimulated by NPAS4:ARNT2
The complex of NPAS4 and ARNT2 directly stimulates transcription of the BDNF gene, based on in vitro studies (Pruunsild et al. 2011). In mouse brain (Lin et al. 2008; Ramamoorthi et al. 2011), Npas4 was also shown to positively regulate Bdnf gene expression. The NPAS4:ARNT2 complex is shown as a set member, while NPAS4:ARNT and NPAS4:ARNTL are shown as set candidates in the context of transcriptional activation of the BDNF gene.
Based on studies in mouse (Funahashi et al. 2019) and rat (Ooe et al. 2009) model systems, neuronal cell stimulation leads to MAPK1 (and probably MAPK3) mediated phosphorylation of NPAS4 on evolutionarily conserved amino acid residues, which increases transcriptional activity of NPAS4 on target gene promoters such as BDNF, possibly by enabling association of NPAS4 with histone acetyltransferase CREBBP (CBP).
BDNF gene [nucleoplasm] → BDNF(1-247) [endoplasmic reticulum lumen]
Activated by: CREBBP [nucleoplasm] | p-T,Y MAPK1,(MAPK3) monomers and dimers [nucleoplasm] | NPAS4:ARNT2,(NPAS4:ARNT,NPAS4:ARNTL):BDNF gene [nucleoplasm] (active unit: NPAS4:ARNT2,(NPAS4:ARNT,NPAS4:ARNTL))
Where:
  p-T,Y MAPK1,(MAPK3) monomers and dimers = any of p-T,Y-MAPK1,(MAPK3), p-T,Y-MAPK1,(MAPK3) dimers
  p-T,Y-MAPK1,(MAPK3) = any of p-T185,Y187-MAPK1, p-T202,Y204-MAPK3
  p-T185,Y187-MAPK1: with O-phospho-L-threonine at 185, O4'-phospho-L-tyrosine at 187
  p-T202,Y204-MAPK3: with O-phospho-L-threonine at 202, O4'-phospho-L-tyrosine at 204
  p-T,Y-MAPK1,(MAPK3) dimers = any of p-Y185,Y187 MAPK1 dimer, phospho-ERK-1 dimer
  p-Y185,Y187 MAPK1 dimer = complex of 2 p-T185,Y187-MAPK1
  phospho-ERK-1 dimer = complex of 2 p-T202,Y204-MAPK3
PMID: 31801086, 18815592, 21368041, 22194569, 24201284, 19083991

18. NPAS4 binds NAMPT gene promoter
Based on studies in sheep neurons, NPAS4 transcription factor, in cooperation with its heterodimerization partners ARNT, ARNT2, and ARNTL, binds the promoter of the circadian rhythm-controlled gene NAMPT, encoding Nicotinamide phosphoribosyltransferase (West et al. 2013).
NAMPT gene + (NPAS4:ARNTL,NPAS4:ARNT,NPAS4:ARNT2) → (NPAS4:ARNTL,NPAS4:ARNT,NPAS4:ARNT2):NAMPT gene
Compartment: nucleoplasm
Where:
  (NPAS4:ARNTL,NPAS4:ARNT,NPAS4:ARNT2):NAMPT gene = complex of NAMPT gene, (NPAS4:ARNTL,NPAS4:ARNT,NPAS4:ARNT2)
PMID: 23598442
Followed by: step 19

19. NPAS4 stimulates NAMPT gene expression
Based on studies in sheep neurons, NPAS4 transcription factor, in cooperation with its heterodimerization partners ARNT, ARNT2, and ARNTL, directly stimulates transcription of the circadian rythm-controlled gene NAMPT, encoding Nicotinamide phosphoribosyltransferase (West et al. 2013).
The rhythmic production of NAD+ may function to fine-tune the daily cycles of energy storage and utilization and to coordinate these processes with the rest-activity cycle (Ramsay et al. 2009).
NAMPT gene [nucleoplasm] → NAMPT [cytosol]
Activated by: (NPAS4:ARNTL,NPAS4:ARNT,NPAS4:ARNT2):NAMPT gene [nucleoplasm] (active unit: (NPAS4:ARNTL,NPAS4:ARNT,NPAS4:ARNT2))
PMID: 23598442, 19299583

20. NPAS4 binds FOS gene enhancer
Based on a study conducted using mouse cortical and hippocampal neurons as the model system, NPAS4 binds an enhancer element of the FOS gene (Kim et al. 2010; Ramamoorthi et al. 2011). The heterodimers of NPAS4 with ARNT, ARNT2 and ARNTL are annotated as candidates for Fos gene binding.
FOS gene + (NPAS4:ARNTL,NPAS4:ARNT,NPAS4:ARNT2) → (NPAS4:ARNTL,NPAS4:ARNT,NPAS4:ARNT2):FOS gene
Compartment: nucleoplasm
Where:
  (NPAS4:ARNTL,NPAS4:ARNT,NPAS4:ARNT2):FOS gene = complex of FOS gene, (NPAS4:ARNTL,NPAS4:ARNT,NPAS4:ARNT2)
PMID: 22194569, 20393465
Followed by: step 21

21. NPAS4 stimulates FOS gene expression
Based on a study conducted using mouse hippocampal neurons as the model system, NPAS4 directly stimulates FOS gene transcription (Ramamoorthi et al. 2011).
FOS gene → FOS
Compartment: nucleoplasm
Activated by: (NPAS4:ARNTL,NPAS4:ARNT,NPAS4:ARNT2):FOS gene (active unit: (NPAS4:ARNTL,NPAS4:ARNT,NPAS4:ARNT2))
PMID: 22194569

22. NPAS4 binds IQSEC3 gene promoter
Based on studies in mouse (Kim et al. 2021), NPAS4 binds the promoter region of the IQSEC3 gene, encoding a GABAergic synapse-specific guanine nucleotide-exchange factor for ADP-ribosylation factor (ARF-GEF).
(NPAS4:ARNTL,NPAS4:ARNT,NPAS4:ARNT2) + IQSEC3 gene → (NPAS4:ARNTL,NPAS4:ARNT,NPAS4:ARNT2):IQSEC3 gene
Compartment: nucleoplasm
Where:
  (NPAS4:ARNTL,NPAS4:ARNT,NPAS4:ARNT2):IQSEC3 gene = complex of (NPAS4:ARNTL,NPAS4:ARNT,NPAS4:ARNT2), IQSEC3 gene
PMID: 34289353
Followed by: step 23

23. NPAS4 stimulates IQSEC3 gene expression
Based on studies in mouse (Kim et al. 2021) , NPAS4 directly stimulates transcription of the IQSEC3 gene, encoding a GABAergic synapse-specific guanine nucleotide-exchange factor for ADP-ribosylation factor (ARF-GEF).
IQSEC3 gene [nucleoplasm] → IQSEC3 [cytosol]
Activated by: (NPAS4:ARNTL,NPAS4:ARNT,NPAS4:ARNT2):IQSEC3 gene [nucleoplasm] (active unit: (NPAS4:ARNTL,NPAS4:ARNT,NPAS4:ARNT2))
PMID: 34289353

24. NPAS4 binds RBFOX3 (NeuN) gene promoter
Based on studies in mouse neurons, NPAS4 binds the promoter of the RBFOX3 gene, encoding NeuN, a marker of mature, post-mitotic neurons (Yun et al. 2013). NPAS4 needs to heterodimerize with another basic helix-loop-helix (bHLH) transcription factor in order to bind target DNA. Known NPAS4 heterodimerization partners include members of the aryl hydrocarbon receptor nuclear transclocator (ARNT) family: ARNT (Ooe et al. 2004), ARNT2 (Ooe et al. 2004, Bersten et al. 2014) and ARNTL (BMAL1) (Ooe et al. 2004). ARNTL (BMAL1) positively regulates NeuN expression (Malik et al. 2015). Therefore, NPAS4:ARNT, NPAS4:ARNT2 and NPAS4:ARNTL heterodimers are annotated as candidate complexes that bind NeuN gene promoter.
NeuN gene (RBFOX3) + (NPAS4:ARNTL,NPAS4:ARNT,NPAS4:ARNT2) → (NPAS4:ARNTL,NPAS4:ARNT,NPAS4:ARNT2):RBFOX3 gene
Compartment: nucleoplasm
Where:
  (NPAS4:ARNTL,NPAS4:ARNT,NPAS4:ARNT2):RBFOX3 gene = complex of NeuN gene (RBFOX3), (NPAS4:ARNTL,NPAS4:ARNT,NPAS4:ARNT2)
PMID: 26439128, 24465693, 23172225, 14701734
Followed by: step 25

25. RBFOX3 (NeuN) gene expression is stimulated by NPAS4
Based on studies in mouse, NPAS4 stimulates transcription of the RBFOX3 (NeuN) gene (Yun et al. 2013). ARNTL (BMAL1), a heterodimerization partner of NPAS4, positively regulates NeuN expression (Malik et al. 2015). The effect of the other two NPAS4 heterodimerization partners from the aryl hydrocarbon receptor nuclear transclocator (ARNT) family, ARNT and ARNT2, on NeuN gene expression is not known.
NeuN gene (RBFOX3) → RBFOX3
Compartment: nucleoplasm
Activated by: (NPAS4:ARNTL,NPAS4:ARNT,NPAS4:ARNT2):RBFOX3 gene (active unit: (NPAS4:ARNTL,NPAS4:ARNT,NPAS4:ARNT2))
PMID: 26439128, 23172225

26. NPAS4 binds PLK2 gene promoter
Based on studies in mouse (Kim et al. 2010; Weng et al. 2018) model systems, NPAS4 binds to consensus binding motifs in the promoter and enhancer regions of the PLK2 gene.
PLK2 gene + (NPAS4:ARNTL,NPAS4:ARNT,NPAS4:ARNT2) → (NPAS4:ARNTL,NPAS4:ARNT,NPAS4:ARNT2):PLK2 gene
Compartment: nucleoplasm
Where:
  (NPAS4:ARNTL,NPAS4:ARNT,NPAS4:ARNT2):PLK2 gene = complex of PLK2 gene, (NPAS4:ARNTL,NPAS4:ARNT,NPAS4:ARNT2)
PMID: 29429933, 20393465
Followed by: step 27

27. NPAS4 stimulates PLK2 gene expression
Based on studies in mouse (Weng et al. 2018) neurons, NPAS4 stimulates transcription of the PLK2 gene. PLK2 is a serine/threonine kinase that regulates formation of synapses between hippocampal mossy fibers and CA3 pyramidal neurons, which are essential for contextual memory encoding (Weng et al. 2018).
PLK2 gene [nucleoplasm] → PLK2 [cytosol]
Activated by: (NPAS4:ARNTL,NPAS4:ARNT,NPAS4:ARNT2):PLK2 gene [nucleoplasm] (active unit: (NPAS4:ARNTL,NPAS4:ARNT,NPAS4:ARNT2))
PMID: 29429933

28. NPAS4 binds RET gene enhancer
NPAS4, in complex with ARNT2, binds enhancer elements in the first intron of the RET gene (Sribudiani et al. 2011).
RET gene + NPAS4:ARNT2,(NPAS4:ARNT,NPAS4:ARNTL) → NPAS4:ARNT2,(NPAS4:ARNT,NPAS4:ARNTL):RET gene
Compartment: nucleoplasm
Where:
  NPAS4:ARNT2,(NPAS4:ARNT,NPAS4:ARNTL):RET gene = complex of RET gene, NPAS4:ARNT2,(NPAS4:ARNT,NPAS4:ARNTL)
PMID: 20977903
Followed by: step 29

29. NPAS4 stimulates RET gene expression
NPAS4 directly stimulates RET gene expression (Sribudiani et al. 2011).
RET gene [nucleoplasm] → RET [plasma membrane]
Activated by: NPAS4:ARNT2,(NPAS4:ARNT,NPAS4:ARNTL):RET gene [nucleoplasm] (active unit: NPAS4:ARNT2,(NPAS4:ARNT,NPAS4:ARNTL))
PMID: 20977903

30. NPAS4 binds NPAS4 gene enhancer elements
Based on a study using recombinant mouse Npas4 overexpressed in human embryonic kidney cell line HEK293T, NPAS4 binds strongly to three enhancer elements in the NPAS4 gene locus and weakly to the NPAS4 gene promoter. The complex of recombinant mouse Npas4 and Arnt2 was able to significantly induce transcription from a human NPAS4 gene reporter construct (Bersten et al. 2014).High-throughput ChIP-seq of primary mouse neurons showed NPAS4 binds to the NPAS4 gene locus (Kim et al. 2010). The heterodimer of NPAS4 and ARNT2 is annotated as a set member and heterodimers of NPAS4 with ARNT and ARNTL are annotated as set candidates for binding to the NPAS4 gene locus.
NPAS4:ARNT2,(NPAS4:ARNT,NPAS4:ARNTL) + NPAS4 gene → NPAS4:ARNT2,(NPAS4:ARNT,NPAS4:ARNTL):NPAS4 gene
Compartment: nucleoplasm
Where:
  NPAS4:ARNT2,(NPAS4:ARNT,NPAS4:ARNTL):NPAS4 gene = complex of NPAS4:ARNT2,(NPAS4:ARNT,NPAS4:ARNTL), NPAS4 gene
PMID: 24291638, 20393465
Followed by: step 31

31. NPAS4 gene transcription is stimulated by NPAS4
Based on a study in a combined human-mouse model system and a study in primary rat neurons, NPAS4 directly upregulates its own transcription. The complex of recombinant mouse Npas4 and Arnt2 was able to significantly induce transcription from a human NPAS4 gene reporter construct, with direct binding of mouse Npas4 to endogenous human Npas4 gene demonstrated (Bersten et al. 2014).
NPAS4 gene [nucleoplasm] → NPAS4 mRNA [cytosol]
Activated by: NPAS4:ARNT2,(NPAS4:ARNT,NPAS4:ARNTL):NPAS4 gene [nucleoplasm] (active unit: NPAS4:ARNT2,(NPAS4:ARNT,NPAS4:ARNTL))
PMID: 24291638
Leads on, in another pathway, to: miR-224 binds NPAS4 mRNA

32. NPAS4 translocates to the cytosol
Based on studies with the rat protein whose amino acid sequence is 93% identical to the human protein, NPAS4 possesses an overlapping nuclear localization signal (NLS) and a nuclear export signal (NES) in its basic-helix-loop-helix (bHLH) domain, two putative NLSs and one NES in its PAS-2 domain, and two active NESs that overlap with a putative NLS in its C-terminus (Greb-Markiewicz et al. 2018). NPAS4 mainly localizes to the nucleus, but a small portion is also present in the cytoplasm and intracellular membranes (Shamloo et al. 2006, Sullivan et al. 2016). Cytoplasmic export of NPAS4 is dependent on XPO1 (Exportin-1) (Greb-Markiewicz et al. 2018).
NPAS4 [nucleoplasm] → NPAS4 [cytosol]
Activated by: XPO1 [nucleoplasm]
PMID: 17156197, 29899116, 27472814
Followed by: step 33

33. MAGED1 binds NPAS4
Cytosolic NPAS4 interacts with both isoforms of MAGED1 (Melanoma-associated antigen D1), MAGED1-1 (also known as MAGED1b) and MAGED1-2 (also known as MAGED1a). Besides NPAS4, MAGED1 interacts with several other basic helix-loop-helix (bHLH) PER-ARNT-SIM (PAS) family proteins, including NPAS4 heterodimerization partner ARNT2. The interaction with MAGED1 involves the PAS repeat domain, which is also the interface for bHLH PAS heterodimerization. Therefore, MAGED1 does not interact with NPAS4 heterodimers. MAGED1 does not affect protein levels of NPAS4, but is thought increase its transcriptional activity by enhancing its function prior to nuclear import (Sullivan et al. 2016). Maged1 knockout mice show decreased levels of Bdnf and impaired memory formation (Yang et al. 2015), showing at least a partial phenotypic overlap with Npas4 knockout mice (Lin et al. 2008, Ramamoorthi et al. 2011).
MAGED1 + NPAS4 → NPAS4:MAGED1
Compartment: cytosol
Where:
  MAGED1 = any of MAGED1-1, MAGED1-2
  NPAS4:MAGED1 = complex of MAGED1, NPAS4
PMID: 18815592, 22194569, 27472814, 24700102

34. MAPK1,(MAPK3) phosphorylates NPAS4
Based on studies in mouse (Funahashi et al. 2019) and rat (Ooe et al. 2009) model systems, neuronal cell stimulation leads to MAPK1 (and probably MAPK3) mediated phosphorylation of NPAS4 on evolutionarily conserved amino acid residues, which increases transcriptional activity of NPAS4 on target gene promoters such as BDNF, possibly by enabling association of NPAS4 with histone acetyltransferase CREBBP (CBP). Activation of Mapk1/Mapk3 upon Ngf treatment of rat pheochromocytoma cell line PC12 results in Npas4 phosphorylation and increased Npas4 transcriptional activity (Ooe et al. 2009). In mouse medium spiny neurons expressing dopamine D1 receptor (D1R), dopamine activates Mapk1 and Mapk3 via PKA and Rap1 signaling, leading to phosphorylation of nuclear Npas4. In vitro, it was shown that recombinant human MAPK1 phosphorylates mouse Npas4 on six conserved residues: T423, T427, S577, S580, T611, and S615 (positions of these amino acid residues are conserved in human NPAS4). The same residues are phosphorylated in dopamine-treated MSNs expressing D1R and recombinant Npas4. Mapk1/3-mediated phosphorylation of Npas4 promotes its binding to Crebbp (Cbp), which, through an unknown mechanism, increases Npas4-mediated transcription of target genes, such as Bdnf (Funahashi et al. 2019).
NPAS4 + 6 ATP → 6 ADP + p-3S,3T-NPAS4
Compartment: nucleoplasm
Enzyme or catalyst: p-T,Y MAPK1,(MAPK3) monomers and dimers, protein serine/threonine kinase activity (EC 2.7.11.-)
Where:
  p-3S,3T-NPAS4: with O-phospho-L-threonine at 423, O-phospho-L-threonine at 427, O-phospho-L-serine at 577, O-phospho-L-serine at 580, O-phospho-L-threonine at 611, O-phospho-L-serine at 615
PMID: 31801086, 19083991

35. NPAS4 stimulates GEM gene expression
In a mouse model system, Gem gene was identified as an Npas4 target gene which is induced by Npas4 and promotes neuroprotection after ischemic brain injury (Takahashi et al. 2021). GEM is also induced in human cerebral organoids cultured under ischemic conditions (Takahashi et al. 2021).
GEM gene [nucleoplasm] → GEM [plasma membrane]
Activated by: (NPAS4:ARNTL,NPAS4:ARNT,NPAS4:ARNT2) [nucleoplasm] (active unit: (NPAS4:ARNTL,NPAS4:ARNT,NPAS4:ARNT2))
PMID: 34349016

Participating genes (22): ARNT, ARNT2, BDNF, BMAL1, CDK5, CDK5R1, CREBBP, FOS, GEM, INS, IQSEC3, MAGED1, MAPK1, MAPK3, MDM2, NAMPT, NPAS4, PLK2, RBFOX3, RET, SYT10, XPO1

Name of the pathway: NPAS4 regulates expression of target genes
Reactome R-HSA-9768919

Parent pathway: Transcriptional Regulation by NPAS4

NPAS4 is a basic helix loop helix (bHLH) transcription factor that needs to dimerize with another bHLH protein, either ARNT, ARNT2 or ARNTL, in order to be able to bind to target DNA (Ooe et al. 2004; Ooe et al. 2009).
NPAS4 is implicated as a transcriptional regulator of genes involved in neuronal development such as CDK5 (Yun et al. 2013), CDK5R1 (Yun et al. 2013), RBFOX3 (NeuN) (Yun et al. 2013), BDNF (Pruunsild et al. 2011) and RET (Sribudiani et al. 2011), genes involved in synaptogenesis and synaptic transmission such as NPTX2 (Lin et al. 2008), MDM2 (Yoshihara et al. 2014; Lv et al. 2021), FOS (Ramamoorthi et al. 2011), IQSEC3 (Kim et al. 2021), PLK2 (Weng et al. 2018) and possibly other genes (Lin et al. 2008; Shan et al. 2018), circadian rhythm-related genes such as NAMPT (West et al. 2013), and genes involved in neuroprotection upon injury such as GEM (Takahashi et al. 2021), SYT10 (Woitecki et al. 2016) and possibly other genes (Qiu et al. 2013). In pancreatic beta-cell, NPAS4 is implicated as a regulator of insulin synthesis under stress conditions (Sabatini et al. 2013).
The circadian clock regulated gene CRY1 was identified as NPAS4 target gene in sheep brain (West et al. 2013). The DBNL gene, encoding Drebrin, a dendrytic cytoskeleton modulator, was identified as a gene directly upregulated by Npas4 (Ooe et al. 2004)
NPAS4 is expressed in endothelial cells and may play a role in angiogenesis (Esser et al. 2017).
PMID: 20977903, 25088421, 28082451, 33411316, 23774321, 14701734, 23598442, 34289353, 29222951, 23656887, 23172225, 18815592, 21368041, 22194569, 34349016, 29429933